Organism: Homo sapiens
Source: CollecTRI2
Regulator class: other regulator or complex
Content: signed links from curated resources and from text mining of abstracts (ExTRI2); counts in brackets are statements of an increase or a decrease

Activated targets (2):
- SOCS1 (suppressor of cytokine signaling 1): SIGNOR (2 up, 0 down); PMID 24890514
- RUNX1 (RUNX family transcription factor 1): Pavlidis2021; PMID 16007221

Regulator: CSF1R (colony stimulating factor 1 receptor)
